1-O-(2-Acetamido-2-deoxy-alpha-D-glucopyranosyl)-1D-myo-inositol
KEGG compound C19784
Also called: 1-O-[2-(Acetylamino)-2-deoxy-alpha-D-glucopyranosyl]-D-myo-inositol; 1-(2-Acetamido-2-deoxy-alpha-D-glucopyranosyl)-1D-myo-inositol

Properties:
- Formula: C14H25NO11
- Exact mass: 383.1428
- Mol weight: 383.35

Reactions:
- 1-O-(2-Acetamido-2-deoxy-alpha-D-glucopyranosyl)-1D-myo-inositol + H2O <=> 1-O-(2-Amino-2-deoxy-alpha-D-glucopyranosyl)-1D-myo-inositol + Acetate (R09651, EC 3.5.1.103)
- 1-O-(2-Acetamido-2-deoxy-alpha-D-glucopyranosyl)-1D-myo-inositol 3-phosphate + H2O <=> 1-O-(2-Acetamido-2-deoxy-alpha-D-glucopyranosyl)-1D-myo-inositol + Orthophosphate (R12125, EC 3.1.3.-)

Cross-references:
- PubChem: 135626251
